EC 6.2.1.45: E1 ubiquitin-activating enzyme (BRENDA) (part 3 of 3)
Reaction: ATP + ubiquitin + [E1 ubiquitin-activating enzyme]-L-cysteine = AMP + diphosphate + S-ubiquitinyl-[E1 ubiquitin-activating enzyme]-L-cysteine

Wu, C.; Liu, Y.; Gu, X.; Zhu, T.; Yang, S.; Sun, W. LMO2 blocks the UBA6-USE1 interaction and downstream FAT10ylation by targeting the ubiquitin fold domain of UBA6 (2016), Biochem. Biophys. Res. Commun., 478, 1442-1448 .
Organisms: Homo sapiens
Protein: UBA6 (A0AVT1)
Natural substrates and products: ATP + ubiquitin + [E1 ubiquitin-activating enzyme]-L-cysteine -> AMP + diphosphate + S-ubiquitinyl-[E1 ubiquitin-activating enzyme]-L-cysteine; E1 ubiquitin-activating enzyme UBA6 is the only E1 enzyme that can activate both ubiquitin and ubiquitin-like protein HLA-F adjacent transcript 10 (FAT10). FAT10 consists of two ubiquitin-like domains with 29% and 36% identity to ubiquitin, respectively, that are separated by a short linker region
Cofactors: ATP
Metals and ions: Mg2+ (required)
Inhibitors (-): LMO2 (interaction between LMO2 and UBA6 blocks the recruitment of USE1 by UBA6 in a dose-dependent manner.. The LMO2 protein interacts with the E1 ubiquitin-activating enzyme UBA6 at the C-terminal ubiquitin fold domain (UFD), which mediates the recognition and recruitment of the E2-conjugating enzyme USE1. The LMO2-UBA6 interaction leads to the decline of the overall cellular FAT10ylation level as well as the FAT10ylation and degradation of a known FAT10 substrate p62. Interaction analysis of LMO2 with isolated UBA6 domains, LMO2 interacts with UBA6 at the ubiquitin-fold domain, overview. LMO2 co-localizes with UBA6 and USE1 primarily in the cytoplasm of epithelium-derived cells)
Function: malfunction (the LMO2 protein interacts with the E1 ubiquitin-activating enzyme UBA6 at the C-terminal ubiquitin fold domain (UFD), which mediates the recognition and recruitment of the E2-conjugating enzyme USE1. Functionally, the LMO2-UBA6 interaction disturbes the interaction between UBA6 and USE1 and leads to the decline of the overall cellular FAT10ylation level as well as the FAT10ylation and degradation of a known FAT10 substrate p62); physiological function (UBA6 is the specific E1 that activates FAT10 and USE1 (also known as UBE2Z), an E2-conjugating enzyme that interacts exclusively with UBA6, accepts both ubiquitin and FAT10 from UBA6. UBA6 is one of the eight known E1 ubiquitin-activating enzymes and is the only E1 enzyme that can activate both ubiquitin and ubiquitin-like protein HLA-F adjacent transcript 10 (FAT10). In eukaryotic cells, the post-translational modification of proteins by ubiquitin or ubiquitin-like proteins (UBLs) is the most common trigger for protein degradation and is involved in the regulation of a wide range of biological processes. FAT10 (HLA-F-adjacent transcript 10), which belongs to the UBL family, is activated specifically through the UBA6-USE1 cascade and targets substrates covalently for 26S proteasomal degradation. The E1 ubiquitin-activating enzyme interacts with LMO2, a well-recognized transcriptional regulator in hematopoietic and endothelial systems, that is involved in the regulatory hierarchy of UBA6-USE1-FAT10ylation pathway by targeting the E1 enzyme UBA6)
Localisation: cytoplasm (primarily)
Source tissue: epithelial cell; K-562 cell; MDA-MB-231 cell
Cloning: recombinant transient overexpression of GST-tagged or Myc-tagged full-length wild-type enzyme and truncated mutant versions in HEK-293T cells, recombinant expression of UBA6 from pGEX-4T-1/pGEX4T-1-UBA6/pGEX4T-1-UFD plasmids in Escherichia coli
Purification: recombinant tagged full-length wild-type enzyme and truncated mutant versions from Escherichia coli by affinity chromatography
Names used: Uba6; UBE1L2

Oweis, W.; Padala, P.; Hassouna, F.; Cohen-Kfir, E.; Gibbs, D.R.; Todd, E.A.; Berndsen, C.E.; Wiener, R. Trans-binding mechanism of ubiquitin-like protein activation revealed by a UBA5-UFM1 complex (2016), Cell Rep., 16, 3113-3120 .
Organisms: Homo sapiens
Protein: UBA5 (Q9GZZ9)
Reaction and mechanism: ATP + ubiquitin + [E1 ubiquitin-activating enzyme]-L-cysteine = AMP + diphosphate + S-ubiquitinyl-[E1 ubiquitin-activating enzyme]-L-cysteine (modeling of a cis-binding mechanism of UFM1 to UBA5, trans-binding mechanism of UFM1 transfer to the E2, UFC1, and UFM1-UBA5 adenylation domain interactions, overview. Although the active site Cys in the UBA5 apo structure is located at the N terminus of helix H, this Cys is no longer part of a helical structure in the complex with UFM1. Conformational changes in UBA5 are required to bring the active site Cys into the vicinity of UFM1-AMP mixed anhydride bond, leading to formation of the thioester bond)
Natural substrates and products: ATP + ubiquitin + [E1 ubiquitin-activating enzyme]-L-cysteine -> AMP + diphosphate + S-ubiquitinyl-[E1 ubiquitin-activating enzyme]-L-cysteine
Substrates and products: the non-canonical E1, UBA5, binds to the ubiquitin-like protein UFM1 using a trans-binding mechanism in which UFM1 interacts with distinct sites in both subunits of the UBA5 dimer. Mechanism of UFM1 activation by UBA5 and trans-binding mechanism of UFM1 transfer to the E2, UFC1. UFM1 contains a C-terminal Val-Gly dipeptide instead of the canonical Gly-Gly dipeptide present in ubiquitin and other ubiquitin-like proteins
Cofactors: ATP
Metals and ions: Mg2+ (required)
Function: UBA5 is the smallest and structurally simplest E1. The active site Cys of UBA5 (Cys 250) is located within the adenylation domain, but this domain is not sufficient for the formation of a thioester bond between the UFM1 C terminus and the UBA5 catalytic Cys. Modeling of a cis-binding mechanism of UFM1 to UBA5. Trans-binding mechanism of UFM1 transfer to the E2, UFC1. Homodimerization of UBA5 is essential for activating UFM1
Variants: D290K/C250A (in this heterodimer, the UBA5 subunit that can form the thioester bond with UFM1 is missing the UFC1 binding site. In the UBA5 (D290K)-UBA5 (K271D/C250A DELTADUIS) heterodimer, binding to the UIS and charging can only take place on the same monomer, thereby supporting a cis-binding mechanism)
Subunits: homodimer (dimerization of UBA5 is required for UFM1 activation. The active site Cys of UBA5 (Cys 250) is located within the adenylation domain)
Crystal structure: purified UBA5-UFM1 complex, containing both the adenylation domain and the UIS of UBA5, X-ray diffraction structure determination and analysis at 1.85-2.10 A
Cloning: recombinant expression of N-terminally His6-tagged enzyme UBA5 in Escherichia coli
Purification: recombinant N-terminally His6-tagged enzyme UBA5 from Escherichia coli by nickel affinity chromatography
Names used: UBA5

Lu, X.; Malley, K.R.; Brenner, C.C.; Koroleva, O.; Korolev, S.; Downes, B.P. A MUB E2 structure reveals E1 selectivity between cognate ubiquitin E2s in eukaryotes (2016), Nat. Commun., 7, 12580 .
Organisms: Arabidopsis thaliana
Protein: UBA2 (P92974), UBA1 (P93028) (UBA2 (P92974): UBA2; UBA1 (P93028): UBA1)
Natural substrates and products: ATP + ubiquitin + [E1 ubiquitin-activating enzyme]-L-cysteine -> AMP + diphosphate + S-ubiquitinyl-[E1 ubiquitin-activating enzyme]-L-cysteine
Cofactors: ATP
Metals and ions: Mg2+ (required)
Inhibitors (-): AtMUB3 (the MUB3 protein of Arabidopsis thaliana strongly reduces the E2-ubiquitin formation by E1. Inhibitory effects of wild-type and mutant MUB3 proteins, overview; the MUB3 protein of Arabidopsis thaliana strongly reduces the E2-ubiquitin formation by E1. Inhibitory effects of wild-type and mutant MUB3 proteins, overview); Arabidopsis thaliana MUBs1-6 interact specifically with the Arabidopsis thaliana group VI E2 family proteins, MUBs specifically inhibit activation of these critical Ub E2s; Arabidopsis thaliana MUBs1-6 interact specifically with the Arabidopsis thaliana group VI E2 family proteins, MUBs specifically inhibit activation of these critical Ub E2s
Function: evolution (MUB inhibition of E1 is conserved between plants and humans); physiological function (ubiquitin-activating enzyme (E1) activates ubiquitin (Ub) conjugating enzyme (E2))
Cloning: gene UBA1, sequence comparisons; gene UBA2, sequence comparisons
Names used: AtUBA1; AtUBA2; E1; Ub-activating enzyme; Ubiquitin-activating enzyme

Liu, X.; Zhao, B.; Sun, L.; Bhuripanyo, K.; Wang, Y.; Bi, Y.; Davuluri, R.; Duong, D.; Nanavati, D.; Yin, J.; Kiyokawa, H. Orthogonal ubiquitin transfer identifies ubiquitination substrates under differential control by the two ubiquitin activating enzymes (2017), Nat. Commun., 8, 14286 .
Organisms: Homo sapiens
Protein: UBA6 (A0AVT1), UBA1 (P22314)
Natural substrates and products: ATP + ubiquitin + [E1 ubiquitin-activating enzyme]-L-cysteine -> AMP + diphosphate + S-ubiquitinyl-[E1 ubiquitin-activating enzyme]-L-cysteine; orthogonal ubiquitin transfer (OUT) technology to profile their ubiquitination targets in mammalian cells of isozymes Uba1 and Uba6
Cofactors: ATP
Metals and ions: Mg2+ (required)
Function: physiological function (protein ubiquitination is mediated sequentially by ubiquitin activating enzyme E1, ubiquitin conjugating enzyme E2 and ubiquitin ligase E3. Ezrin and CUGBP1 undergo Uba6-dependent polyubiquitination. Uba1 is not required, in contrast to Uba6, for polyubiquitination and proteasomal degradation of ezrin and CUGBP1. Distinctive substrate pools exist for Uba1 and Uba6 that reflect non-redundant biological roles for Uba6); physiological function (protein ubiquitination is mediated sequentially by ubiquitin activating enzyme E1, ubiquitin conjugating enzyme E2 and ubiquitin ligase E3. Polyubiquitination and proteasomal degradation of ezrin and CUGBP1 require Uba6, but not Uba1. Ezrin and CUGBP1 undergo Uba6-dependent polyubiquitination. Uba6 is involved in the control of ezrin localization and epithelial morphogenesis. Distinctive substrate pools exist for Uba1 and Uba6 that reflect non-redundant biological roles for Uba6)
Source tissue: epithelial cell; mammary gland; MCF-10A cell; PC-3M cell; prostate; prostate cancer cell; RWPE-1 cell
Variants: D616R (site-directed mutagenesis); D623R (site-directed mutagenesis); E601R (site-directed mutagenesis); H614R (site-directed mutagenesis); enzyme silencing in HEK293 cells by lentiviral expression of shRNA. Generation of orthogonal pairs of xUB-xUBA6 and xUB-xUBA1, analysis of orthogonal interaction of xUB-xE1 in mammalian cells and identification of xUB-conjugated proteins. 697 potential Uba6 targets and 527 potential Uba1 targets with 258 overlaps are identified; Q608R (site-directed mutagenesis); S621R (site-directed mutagenesis)
Cloning: gene Uba1, recombinant expression of His-tagged wild-type and mutant enzmyes from in Escherichia coli strain BL21, recombinant coexpression FLAG-tagged pairs of an engineered ubiquitin and engineered Uba1 or Uba6, that are generated for exclusive interactions, in HEK-293 cells from lentiviral vectors, 697 potential Uba6 targets and 527 potential Uba1 targets with 258 overlaps are identified; gene Uba6, recombinant expression of His-tagged wild-type and mutant enzmyes from in Escherichia coli strain BL21, recombinant coexpression FLAG-tagged pairs of an engineered ubiquitin and engineered Uba1 or Uba6, that are generated for exclusive interactions, in HEK-293 cells from lentiviral vectors, 697 potential Uba6 targets and 527 potential Uba1 targets with 258 overlaps are identified
Purification: recombinant FLAG-tagged wild-type and mutant enzmyes from Escherichia coli strain BL21 by affinity chromatography; recombinant His-tagged wild-type and mutant enzmyes from Escherichia coli strain BL21 by nickel affinity chromatography
Names used: Uba1; Uba6; ubiquitin activating enzyme E1

Liu, X.; Sun, L.; Gursel, D.B.; Cheng, C.; Huang, S.; Rademaker, A.W.; Khan, S.A.; Yin, J.; Kiyokawa, H. The non-canonical ubiquitin activating enzyme UBA6 suppresses epithelial-mesenchymal transition of mammary epithelial cells (2017), Oncotarget, 8, 87480-87493 .
Organisms: Homo sapiens
Protein: UBA6 (A0AVT1)
Natural substrates and products: ATP + ubiquitin + [E1 ubiquitin-activating enzyme]-L-cysteine -> AMP + diphosphate + S-ubiquitinyl-[E1 ubiquitin-activating enzyme]-L-cysteine
Substrates and products: CDC42 is a substrate of UBA6-initiated ubiquitination
Cofactors: ATP
Metals and ions: Mg2+ (required)
Function: malfunction (mammary epithelial MCF-10A cells expressing shRNA against UBA6 fail in establishing cell cycle arrest in response to detachment from extracellular matrix, confluency with fully engaged cell-cell contact or growth factor deprivation. Moreover, UBA6-deficient MCF-10A cells undergo spontaneous epithelial-mesenchymal transition (EMT) under growth factor deprivation and exhibit accelerated kinetics of TGF-beta-induced EMT. UBA6 knockdown perturbs acinar morphogenesis and leads to formation of gigantic cell aggregates in mammary epithelial 3-D culture. UBA6 depletion suppresses contact innhibition of the cell cycle. UBA6 downregulation promotes cancer progression such as EMT and invasion in a population of human breast cancers); physiological function (ubiquitination is the process of covalent conjugation of ubiquitin (UB) to cellular proteins mediated by E1 (UB activating enzyme)-E2 (UB conjugating enzyme)-E3 (UB ligase) enzyme cascade. Ubiquitination plays critical roles in various diseases including cancer. E1 catalyzes the formation of the thioester bond between the C-terminus of UB and the active site cysteine of E1 in presence of ATP, initiating UB transfer to E2 and subsequently to target proteins that are recruited by E3. The non-canonical ubiquitin activating enzyme UBA6 suppresses epithelial-mesenchymal transition of mammary epithelial cells. Ubiquitination pathways initiated specifically by UBA6 set a suppressive barrier against critical steps of mammary carcinogenesis such as loss of polarity, anoikis resistance and epithelial-mesenchymal transition (EMT). The Rho-GTPase CDC42 is one of the specific targets of UBA6-initiated ubiquitination and plays a key role in the function of UBA6 in controlling epithelial homeostasis, since a CDC42 inhibitor, ML141, rescues UBA6-deficient cells from the EMT phenotype. UBA6 is low or undetectable in a substantial population of invasive breast cancer tissues, suggesting the cancer-associated roles for the non-canonical E1)
Source tissue: epithelial cell; MCF-10A cell
Variants: MCF-10A cells stably expressing anti-UBA6 shRNA form similar structures as the wild-type cells, but also develop a number (about 5%) of tumor-like gigantic aggregates, approximately 30% of acini formed in the shUBA6 culture do not exhibit hollow lumen. UBA6 knockout cell phenotype, overview
Names used: non-canonical ubiquitin activating enzyme; UB activating enzyme; Uba6

Zhang, L.; Zhao, Z.; Wang, Y.; Li, N.; Cao, N.; Yang, L. Changes in expression of interferon-stimulated genes and ubiquitin activating enzyme E1-like in ovine thymus during early pregnancy (2020), Anim. Reprod., 17, e20190134 .
Organisms: Ovis aries
Protein: A0A6P7D3I5
Natural substrates and products: ATP + ubiquitin + [E1 ubiquitin-activating enzyme]-L-cysteine -> AMP + diphosphate + S-ubiquitinyl-[E1 ubiquitin-activating enzyme]-L-cysteine
Cofactors: ATP
Metals and ions: Mg2+ (required)
Function: metabolism (early pregnancy influences expression of STAT1, Mx1, IP-10 and UBE1L in maternal thymus, which may participate in regulation of maternal immune tolerance during early pregnancy in sheep); physiological function (early pregnancy reduces expression of UBE1L in maternal thymus, which may participate in regulation of maternal immune tolerance during early pregnancy in sheep)
Expression: down-regulated (expression of UBE1L declines during early pregnancy)
Source tissue: thymus (ovine thymuses are sampled on day 16 of the estrous cycle and on days 13, 16 and 25 of gestation, and UBE1L is detected by real-time quantitative PCR, Western blot and immunohistochemistry. The expression of UBE1L is declined during early pregnancy)
Cloning: gene UBA1, real-time quantitative PCR enzyme expression analysis
Names used: UBA7; UBE1L; ubiquitin activating enzyme E1-like; ubiquitin-like modifier-activating enzyme 7 isoform X2 (UniProt)

Prabha, C. Structural and functional characterisation of the domains of ubiquitin-activating enzyme (E1) of Saccharomyces cerevisiae (2020), Cell Biochem. Biophys., 78, 309-319 .
Organisms: Saccharomyces cerevisiae, Saccharomyces cerevisiae ATCC 204508
Protein: UBA1 (P22515) [Saccharomyces cerevisiae, Saccharomyces cerevisiae ATCC 204508]
Natural substrates and products: ATP + ubiquitin + [E1 ubiquitin-activating enzyme]-L-cysteine -> AMP + diphosphate + S-ubiquitinyl-[E1 ubiquitin-activating enzyme]-L-cysteine [Saccharomyces cerevisiae, Saccharomyces cerevisiae ATCC 204508]
Cofactors: ATP [Saccharomyces cerevisiae]
Metals and ions: Mg2+ (required) [Saccharomyces cerevisiae]
Inhibitors (-): individual E1 enzyme domains like SCCH show the potential to interfere with cellular processes by acting as competitive inhibitors in protein-protein interactions involving complete proteins [Saccharomyces cerevisiae]
Function: evolution (yeast Ub-activating enzyme E1 is a modular protein, evolved from small prokaryotic proteins, which had specific functions, and in E1 enzyme they form domains that work together as part of a big enzyme) [Saccharomyces cerevisiae]; malfunction (a defect in the UBA1 gene results in detrimental effects on cell cycle progression, and deletion of the UBA1 gene is lethal to the organism) [Saccharomyces cerevisiae]; metabolism (ubiquitin-activating enzyme (E1) is the first enzyme of the ubiquitination pathway and is required to activate ubiquitin) [Saccharomyces cerevisiae]; physiological function (ubiquitin-activating enzyme (E1) is the first enzyme of the ubiquitination pathway and is required to activate ubiquitin. E1 along with other enzymes plays a role in the regulation of cell cycle proteins like histone H2A and p53, which are essential for cell cycling) [Saccharomyces cerevisiae]
Variants: reduced survival rates of Saccharomyces cerevisiae strain MHY501 expressing the domains of ubiquitin-activating enzyme E1 under heat stress with or without inducer CuSO4, overview. Under antibiotic and heat stresses expression of the domains SCCH and UFD prove to be detrimental to cell survival [Saccharomyces cerevisiae]
Subunits: the structure of E1 is organised into six domains namely, inactive adenylation domain (IAD), first catalytic cysteine half-domain (FCCH), four-helix bundles (4HB), active adenylation domain (AAD), second catalytic cysteine half-domain (SCCH) and Ub fold domain (UFD). E1 displays complex architecture due to the discontinuous and interspersed organisation of its six domains. The domains carrying the catalytic cysteine exist as two parts namely, FCCH and SCCH, which are found inserted into each of the adenylation domains. SCCH domain consisting of catalytic cysteine forms a thioester bond with ubiquitin. On the other hand FCCH, which associates with IAD is non-functional. 4HB domain present immediately after the FCCH, represents the second insertion in the IAD. UFD present in the C-terminus of E1 has a role in the recruitment of specific E2s to the ubiquitination pathway. Secondary structure analysis of enzyme domains, overview [Saccharomyces cerevisiae]
Cloning: gene UBA1, recombinant expression of isolated and His-tagged enzyme domains FCCH, 4HB, SCCH and UFD in Escherichia coli strain BL21(DE3) [Saccharomyces cerevisiae]
Purification: recombinant His-tagged enzyme domains FCCH, 4HB, SCCH and UFD from Escherichia coli strain BL21(DE3) by nickel affinity chromatography, incase of domain UFD purification containing 6 M urea, followed by dialysis, and ultrafiltration [Saccharomyces cerevisiae]
Names used: Uba1 [Saccharomyces cerevisiae]; Uba1/E1 [Saccharomyces cerevisiae]; Ubiquitin-activating enzyme [Saccharomyces cerevisiae]

Borgo, C.; DAmore, C.; Capurro, V.; Tomati, V.; Sondo, E.; Cresta, F.; Castellani, C.; Pedemonte, N.; Salvi, M. Targeting the E1 ubiquitin-activating enzyme (UBA1) improves elexacaftor/tezacaftor/ivacaftor efficacy towards F508del and rare misfolded CFTR mutants (2022), Cell. Mol. Life Sci., 79, 192.
Organisms: Homo sapiens
Protein: UBA1 (P22314)
Inhibitors (-): TAK-243 (i.e. MLN7243)
IC50: 0.000001 mM for TAK-243 (pH and temperature not specified in the publication)
Function: physiological function (the enzyme regulates the ubiquitin conjugation cascade)
Names used: E1 ubiquitin-activating enzyme; Uba1

Lambert-Smith, I.; Saunders, D.; Yerbury, J. The pivotal role of ubiquitin-activating enzyme E1 (UBA1) in neuronal health and neurodegeneration (2020), Int. J. Biochem. Cell Biol., 123, 105746.
Organisms: Homo sapiens
Protein: UBA1 (P22314)
Natural substrates and products: ATP + ubiquitin + [E1 ubiquitin-activating enzyme]-L-cysteine -> AMP + diphosphate + S-ubiquitinyl-[E1 ubiquitin-activating enzyme]-L-cysteine
Function: malfunction (impaired UBA1 activity in a range of neurodegenerative conditions, including Parkinson's disease, Alzheimer's disease, Huntington's disease and spinal muscular atrophy); metabolism (ubiquitin-activating enzyme E1, UBA1, functions at the apex of the enzymatic ubiquitylation cascade, catalysing ubiquitin activation. UBA1 is thus of fundamental importance to the modulation of ubiquitin homeostasis and to all downstream ubiquitylation-dependent cellular processes, including proteolysis through the ubiquitin-proteasome system and selective autophagy); physiological function (UBA1 is essential for autophagy in certain cell types)
Source tissue: the enzyme (UBA1) exhibits ubiquitous expression throughout all human tissues
Molecular weight: 117849 Da (calculated from sequence)
Names used: Uba1; UBE1; ubiquitin-activating enzyme E1

Yuan, L.; Gao, F.; Lv, Z.; Nayak, D.; Nayak, A.; Santos Bury, P.D.; Cano, K.E.; Jia, L.; Oleinik, N.; Atilgan, F.C.; Ogretmen, B.; Williams, K.M.; Davies, C.; El Oualid, F.; Wasmuth, E.V.; Olsen, S.K. Crystal structures reveal catalytic and regulatory mechanisms of the dual-specificity ubiquitin/FAT10 E1 enzyme Uba6 (2022), Nat. Commun., 13, 4880.
Organisms: Homo sapiens
Protein: UBA6 (A0AVT1)
Function: physiological function (the enzyme (Uba6) initiates signal transduction by activating ubiquitin and the ubiquitin-like protein FAT10 in a two-step process involving sequential catalysis of adenylation and thioester bond formation)
Crystal structure: crystal structure of a human Uba6/ubiquitin complex, crystals are flash-frozen in liquid nitrogen
Cloning: expression in Escherichia coli
Names used: Uba6